YNL040W (SGD:S000004985)
GO-CAM causal activity model. Organism: Saccharomyces cerevisiae S288C.

Annotated activities:
- YNL040W has L-seryl-tRNA(Thr) hydrolase activity; part of aminoacyl-tRNA metabolism involved in translational fidelity [PMID 38869066]
- YNL040W has Ser-tRNA(Ala) deacylase activity; part of aminoacyl-tRNA metabolism involved in translational fidelity [PMID 38869066]
- YNL040W has zinc ion binding [PMID 30358795]
Other statements:
- YNL040W (located in cytoplasm) [PMID 11914276]